L-proline biosynthesis in Plasmodium yoelii yoelii

Class: Amino-acid biosynthesis

Sub-pathway: L-glutamate 5-semialdehyde from L-ornithine
Step 1 of 1: Ornithine aminotransferase, gene OAT, UniProt Q7RT90, EC 2.6.1.13
  a 2-oxocarboxylate + L-ornithine = L-glutamate 5-semialdehyde + an L-alpha-amino acid [RHEA:13877]
  L-ornithine + 2-oxoglutarate => L-glutamate 5-semialdehyde + L-glutamate [RHEA:25160]
  Cofactors: pyridoxal 5'-phosphate
  Regulation: Unlike for mammalian OATs, activity is increased by TRX1-mediated reduction of the disulfide bond between Cys-154 and Cys-163. Binding to TRX1 may also induce conformational changes that facilitate substrate binding.
  Location: Cytoplasm
  Function: Catalyzes the transamination of alpha-ketoglutarate with ornithine or N-acetylornithine and of glutamate-5-semialdehyde with glutamate and alanine.
  Evidence for the pathway: by similarity
